Tunicamycin (part 1 of 2)
Homo sapiens, Comparative Toxicogenomics Database, MeSH D014415

Tunicamycin results in increased expression of mRNA:
- AARS1, ABCB7, ABITRAM, ABTB1, ACAD11, ACADVL, ACBD3, ACTA2, ACVR1, ADM2, ADPRM, AEN, AHCYL2, AHI1, AHNAK, AKAP17A, AKNA, ALDH6A1, ALG5, AMT, ANKRD12, AP3D1, AP3S2, ARCN1, ARF4, ARFGAP3, ARHGEF2, ARL1, ARMCX1, ARMCX3, ASB3, ASGR1, ASNS, ATF4, ATF5, ATF6, ATG13, ATP6V0A1, AUH, BAD, BBC3, BCAT1, BCKDHA, BCL2L2, BCS1L, BEND6, BEST1, BET1, BET1L, BLOC1S2, BNIP1, BRD2, C1orf162, CA5B, CALCB, CALR, CALU, CANX, CARD9, CARS1, CASP9, CBX4, CCDC24, CCDC28A, CCDC74B, CCNB1IP1, CCPG1, CDH15, CDK2AP2, CDKL3, CDO1, CEBPB, CEBPG, CEP95, CFAP263, CFAP61, CHPF, CHPT1, CISD2, CITED1, CLCC1, CLDN3, COG3, COG6, COMMD5, COPA, COPB1, COPB2, COPG1, COQ10B, COQ8A, COX11, CPEB3, CPT1C, CRAT, CREB3L2, CREBRF, CRELD1, CRELD2, CSNK1G1, CSNK2A2, CTH, CTSD, DAP, DBT, DDIT4, DDOST, DDX49, DECR1, DEDD2, DEPTOR, DERL2, DHRS3, DIABLO, DIS3, DLG4, DNAJA3, DNAJB11, DNAJB2, DNAJB9, DNAJC25, DNASE2, DNHD1, DPAGT1, DPH5, DUS4L, DUSP26, DXO, DYRK4, ECH1, EDEM1, EDEM2, EFHC1, EFNA1, EIF1, EIF2A, EIF2AK3, EIF2S2, EMC9, EML2, ENKD1, EPB41L4A-AS1, EPRS1, ERLEC1, ERN1, ERO1B, ERP44, EXOSC8, FADS3, FAF1 (PMID 22378314)
- FAIM2, FAM174B, FAM24B, FAM3C, FAM89A, FBXO16, FBXO32, FDXR, FGGY, FICD, FKBP11, FNDC3B, FOXJ2, FRG1BP, GABARAPL1, GALK2, GARS1, GCC1, GDF15, GDF6, GFPT1, GHITM, GLS, GMPPA, GMPPB, GNL3L, GNS, GOLGA2, GOLGA3, GOLGA4, GOLGA5, GOLPH3L, GORAB, GORASP2, GOSR2, GOT1, GPT2, GRPEL2, GTPBP2, H2AC18, H2AC6, H4C14, HAX1, HBP1, HEBP1, HID1, HLA-DMA, HM13, HMGCL, HNRNPDL, HOOK1, HSCB, HSPA9, HYOU1, IDE, IDH3A, IFT20, IGFBP3, IGFBP5, INPP1, INPP5B, IRF7, ISCU, JUN, KCNK12, KCNT2, KDELR2, KLF10, KLF9, KLHDC2, KRTCAP2, LAMB2, LARP1B, LARP6, LCAT, LETMD1, LIAS, LINC00174, LIPA, LMAN1, LMAN2, LMNA, LMO4, LONP1, LPXN, LTN1, LZTFL1, MAN2A1, MANF, MAP4K2, MARS1, MBTPS2, MCEE, MCFD2, MDM4, MED10, MED8, MEF2D, MFAP4, MIR22HG, MIS12, MLEC, MMADHC, MOGS, MON2, MPV17L2, MRPL1, MRPL45, MRPS18B, MRPS22, MRPS31, MRPS5, MRRF, MTARC2, MTFR1, MTHFD1L, MTHFD2, MTRF1, MVP, MYDGF, MYG1, N4BP2, N4BP2L1, N4BP2L2, NANS, NARS1, NDUFAF2, NEDD4, NFXL1, NINJ1, NR1D2, NRCAM, NT5DC2, NUCB1, NUCB2, ODAD4, OS9, OSBP, OSBPL6, OSTC, OVGP1, OXA1L, PACSIN2, PCCA, PCDH18, PCK2, PDE8B, PDIA4, PDIA5, PDIA6 (PMID 22378314)
- PDK2, PDXK, PEA15, PEG3, PER3, PGM3, PHGDH, PHLDA3, PIDD1, PIEZO1, PIGK, PINK1, PITPNM1, PIWIL1, PJA2, PKD2, PLA2G4B, PLAAT3, PLEKHH3, PLPP5, PLS3, PMM1, PMPCB, PMS2P3, PNPLA7, POFUT2, POLG2, POLR3C, PPIB, PPIC, PPIE, PPM1E, PPM1M, PPOX, PPP1R15A, PRDX5, PREB, PRKRIP1, PRNP, PRR4, PRRT2, PSPH, PTCHD1, PTPDC1, PTPRH, PYCR1, RAB11FIP5, RAB24, RAB32, RAB3IL1, RAB5A, RBCK1, RBM33, RCN1, RCOR3, RFNG, RGS11, RHBDD2, RHBDF1, RHOQ, RIMS3, RINT1, RIPK2, RNF113A, RNF181, RPAP2, RPF2, RPL37, RPN1, RPP40, RPS27L, RRM2B, RUSF1, RWDD2A, SAMM50, SAR1B, SARS1, SAT1, SDCCAG8, SDF2L1, SDHA, SEC11C, SEC13, SEC23A, SEC23B, SEC31A, SEC61A1, SEC61B, SEC63, SELENOM, SELENOS, SEPHS2, SERP1, SERPINE2, SERPINF1, SERPINH1, SESN2, SETX, SEZ6, SFXN5, SHMT2, SIDT2, SIL1, SLC1A4, SLC22A17, SLC25A14, SLC25A20, SLC25A27, SLC25A28, SLC25A38, SLC25A44, SLC30A7, SLC33A1, SLC35B1, SLC35B3, SLC35D4, SLC39A14, SLC3A2, SLC43A1, SLC50A1, SLC52A2, SLC6A9, SLC7A1, SLC7A5, SMAP1, SMDT1, SMIM14, SND1, SND1-IT1, SNHG32, SPACA9, SPATA18, SPCS2, SPCS3, SPIN3, SPSB3, SPTY2D1, SQSTM1, SRP19, SRP54, SRP68, SRPRA, SRPRB, SSR1, SSR4, ST6GALNAC4, STAC2, STAMBPL1, STC2, STOX2 (PMID 22378314)
- STT3A, STT3B, STX3, STX5, STYXL1, SURF4, SYPL1, SYT17, SYVN1, TAF1L, TARS1, TATDN1, TAX1BP1, TBC1D15, TBC1D23, TCF25, TGDS, TICAM2, TIGAR, TIMM44, TIMM9, TINF2, TM9SF1, TMED10, TMED2, TMED5, TMED7, TMED9, TMEM120A, TMEM175, TMEM205, TMEM243, TMEM39A, TMEM41B, TMEM50B, TMF1, TMLHE, TNFRSF10B, TNFRSF12A, TNFSF4, TOP1MT, TRAM1, TRAPPC6B, TRIB3, TRIM11, TRMU, TSPAN33, TVP23C, TXN2, TXNDC11, U2AF1L4, UBE2J1, UBR4, UFL1, UFM1, UGDH, UGGT2, USE1, USO1, USP36, UTP14C, VAMP4, VIPR2, VWCE, WARS1, WDR25, WDR45, WDR83, WFS1, WHR1, WIPI1, XBP1, XPOT, XRCC1, YARS1, YJU2B, YME1L1, YPEL4, YPEL5, ZC3H7A, ZCCHC7, ZFAND1, ZFAND2A, ZFAND3, ZHX2, ZMAT3, ZMYM5, ZNF34, ZNF467, ZNF581, ZNF621, ZNF622, ZYX (PMID 22378314)
- AARSD1, ABCB1, ACAD10, ACP6, ACY1, AGA, GPAT3, AGTPBP1, ALDH1L2, ALDOC, ALG9, ALKBH3, ANAPC16, ANKRD1, ANXA1, ANXA3, AP3M2, ARIH2, ARRDC4, ASS1, ASS1P11, ATAD3A, ATP2A2, ATP6V0A2, ATP6V0E2-AS1, B4GALT1, B9D1, BEX2, BSN, BUD31, C11orf96, C12orf57, C17orf100, C19orf48P, C1orf122, C6orf141, CBS, WASHC3, CCN3, CD55, CDK5RAP3, CDRT4, CELSR3, CFAP300, CHAC1, CHGA, CHGB, CIRBP, CLN3, CMSS1, COLGALT2, COMTD1, COPE, COX19, CPE, CREB3L4, CRNDE, CRTAC1, CRYBB2, CSRP1, CYCS, DERL3, DHRS13, DHRS2, DHRS7, DHRS7B, DIS3L, DMKN, DMRT1, DNAJC10, DPYSL4, DTL, EGR1, EIF1B, EIF4EBP1, ELSPBP1, EMP3, ENOSF1, ERP29, EXOSC5, FAM13B, FAM167A, FAM27E3, FAM86C1P, FAM86FP, FAM86HP, FBXO17, FGF9, FHIT, FIBP, FKBP1C, FKBP2, FTH1, FTH1P12, FTH1P20, GADD45A, GADD45B, GADD45G, GALR2, GANAB, GGACT, GNPTG, GPRC5C, GPX8, H1-0, H2AC19, H2AC20, H2AC25, H4C15, H4C8, HACL2, HAUS4, HDDC3, HEG1, HEXIM2, HINT2, HIRIP3, HMOX1, HNRNPA1P33, HRK, HSD17B6, HSD17B8, HSP90B3P, HSPB8, HTRA1, IARS1, IBTK, IDH2, IDNK, IFI27L1, IFRD1, IFT43, IGDCC4, IL17D, INSM1, IQCK, IRF1, IRS2, ISG15, ISOC2, JMJD8, JUND, KCTD15, KCTD20, KHDRBS3, KLF11, KLLN, KRT8, KRTAP21-2, LANCL2 (PMID 29453283)
- LGTN, LRRC8D, MACO1, MACROD1, MAFB, MAL2, MAPKAPK5-AS1, MED29, METTL22, METTL25B, MID1IP1, MIF4GD, MIR181C, MIR7-3HG, MORC2-AS1, MSRA, MT1X, MTDH, MTHFS, MTX3, MYC, MYL5, MYO1D, MYO5C, NCR3LG1, NDRG1, NDUFS7, NIBAN1, NOP53, NPAS1, NPIPB11, NPIPB2, NPIPB5, NSMCE1, NT5C3A, NUDT13, NUS1P1, OSTCP1, OSTCP2, PAN2, PARP12, PDIA3P1, PDIK1L, PGLS, PIERCE1, PLEKHG4, PPP1R3E, PRIM1, PRPH, PRSS16, PSAT1, PSAT1P3, PSEN2, PSTK, PTPMT1, RAB9A, RAB9B, RABAC1, RAD9A, RAPGEF3, RGS16, RIPK1, RMI2, RNA18SN5, RNA28SN5, RNASET2, RNF122, RNF227, RNU1-1, RP9, RPL10P8, RPL12P14, RPL12P32, RPL13A, RPL13AP7, RPL26P36, RPL27P8, RPL28, RPL28P5, RPLP0P10, RPN2, RPS15AP11, RPS2P40, RPS2P9, RPS8P7, RSL24D1, S100A14, SARM1, SCG3, SDSL, SEC24D, SEL1L3, SELENOK, SERTAD1, SGF29, SH3BGR, SH3KBP1, SLC16A9, SLC1A5, SLC22A5, SLC27A2, SLC35F6, SLC38A1, SLC38A2, SLC38A9, SLC46A1, SLC7A11, SLC9D1, SLCO2A1, SMG1P2, SMIM19, SNHG1, SNHG11, SNHG12, SNHG15, SNHG17, SNHG29, SNHG5, SNHG6, SNHG7, SNORD139, SNORD3A, SNORD3D, SNTB1, SOCS2, SPCS2P4, SRSF6, STC1, STMND1, SUMF2, SYP, TAC1, TBC1D16, TBL1X, TCEA3, TCTN1, TLCD1, TMBIM4, TMED10P1, TMEM116, TMEM144, TMEM18, TMEM209, TMEM254, TMEM268, TMEM31, TMEM42, TMEM79, TMSB4X, TNFRSF10D (PMID 29453283)
- TPT1, TRAM2, TRAPPC6A, TRIM61, TRNP1, TSC22D3, TSEN15, TTC17, TTC19, TXNIP, UFSP2, ULBP1, UPP1, VGF, VGLL4, WDR13, WDSUB1, XK, ZBED3-AS1, ZBTB21, ZCWPW1, ZFAS1, ZFP90, ZNF165, ZNF181, ZNF33B, ZNF407-AS1, ZNF524, ZNF730, ZNF773 (PMID 29453283)
- ANO10, ATP11B, CBLB, CCL2, CCL3, CDC6, CLDN7, CMPK2, CXCL8, DDX60, EPSTI1, ESRP1, FUT1, HERC5, HERC6, HSPA13, IFI44, IFI44L, IFI6, IFIT1, IFIT2, IFIT3, IL1B, LAMP3, MAP1LC3B, MX1, OAS1, PCDHAC2, PLSCR1, RNASE4, SEL1L, TES, TNFRSF9, USP18, WNT5A, XAF1 (PMID 38498338)
- ADM, BCL2, CCL20, CCL4, CD69, CHRNA4, CXCL1, CXCL2, CXCL3, DUSP6, FIBIN, FOS, FOSB, GFOD1, H2BC8, HSD17B10, IGFBP1, IL23A, INHBA, IRF8, KCNK1, KIF14, KLF5, MAFF, MMP1, MMP3, PRKAG2, RGCC, RSAD2, SDC4, TM4SF1, TP53BP2 (PMID 33545341)
- AIFM2, CDKN1A, FTL, GSTP1, MDM2, MT-ND6, SESN1, SOD2, TP53, TXNRD1, UGT1A6 (PMID 39900124)
- AKAP8, AP5S1, FAS, GPR183, PYM1, TRIM8, YARS2 (PMID 33770205)
- GCLC, GCLM, MAFG, NFE2L2, NQO1, SRXN1 (PMID 36586010)
- ACACA, FASN, PLIN2, SCD (PMID 22414386)
- ATF3, INHBE (PMID 22935518)
- HSP90B1, P4HB (PMID 15049342)
- HSPA5, VEGFA (PMID 12147617)
- DDIT3 (PMID 19428936)
- DNAJC3 (PMID 24312631)
- HERPUD1 (PMID 20196124)
- LCN2 (PMID 22800509)
- PDIA3 (PMID 29723631)
- PPP3CB (PMID 20138156)
- SELENOS (PMID 16227999)
- SIRT7 (PMID 24210820)
- SLC30A10 (PMID 28688763)
- VLDLR (PMID 29289645)

Tunicamycin results in decreased expression of mRNA:
- ACACA, ACAD9, ACAT1, ACAT2, ACOT13, ACOT7, ACTG1, ADAMTS1, ADAMTS9, ADORA2B, AGAP1, AK2, AK3, AK4, ALDH5A1, ALDH7A1, ALDOC, AMY1B, AMY1C, ANAPC11, ANAPC15, ANKRD39, APEX2, ARG2, ASF1B, ATP5MC1, ATP5MC3, ATP5MF, ATP5PD, MT-ATP6, ATP6V0E1, MT-ATP8, AURKA, AURKB, B4GALT5, BACC1, BANF1, BASP1, BCKDHB, BCKDK, BCL2L1, BEGAIN, BEX1, BHLHE40, BID, BLOC1S1, BNC2, BNIP3, BNIP3L, BOLA3, BPHL, BRINP1, BSG, BUB1, BUB1B, C17orf58, C1QBP, CA10, CACNA2D2, CACNG4, CADM1, CALM1, CALM2, CALM3, CARHSP1, CASP2, CBLN2, CBX6, CCDC167, CCDC171, CCL2, CCNA1, CCNA2, CCNB2, CCND1, CCNF, CD24, CD248, CDC7, CDCA2, CDCA3, CDCA7, CDCA7L, CDCA8, CDK1, CDK2, CDK5, CDK5R1, CDR2, CENPA, CENPF, CENPU, CEP44, CEP55, CFL1, CHD1L, CHD7, CHGA, CHRNA5, CHRNB4, CKB, CMTM7, CNN3, COL4A1, COLGALT1, COQ3, COQ7, CORO1A, MT-CO1, COX16, MT-CO2, MT-CO3, COX6B1, COX6C, COX7B, COX7C, COX8A, COXFA4, CRABP1, CRABP2, CRY1, CSRP2, CTCF, CTPS1, CUEDC2, CYB5A, CYB5B, CYB5R3, CYCS, CYGB, MT-CYB, DACH1, DBI, DBNL, DCTPP1, DCX, DDC, DEPDC1B, DGLUCY, DHCR24, DHCR7, DHX9, DISP2, DLD, DLGAP5, DLK1, DLL3, DLX5, DMAC2L, DNAJA1 (PMID 22378314)
- DNAJC12, DPF1, DPP3, DPYSL3, DTL, DUSP23, DUSP6, DUT, DUXAP10, DYNC1I1, DYNC2I2, DYNLL2, E2F1, E2F2, EBF1, EEPD1, EFNB2, EFS, EFTUD2, EGR1, EIF4E2, EIF4EBP2, ELF3, ENC1, ENDOG, ENO2, ENPP2, EPAS1, EPHB2, ERCC6L, ESPL1, ESRRG, ETS2, ETV4, ETV5, EXOSC2, F2R, FAM110A, FAM20B, MIMS2, SACK1D, FASN, FBLN1, FBP1, FCMR, FDFT1, FEZ2, FJX1, FOXM1, FOXN4, FRMD4A, FRZB, FSCN1, FXYD6, FZD7, G3BP1, GAL, GALNT18, GAP43, GATA2, GATD3, GATM, GCAT, GCDH, GGH, GINS2, GLA, GLCCI1, GLDC, GMEB1, GNG2, GNG4, GOT2, GPC2, GPI, GPM6B, GPRIN1, GPSM2, GRAMD4, GRPEL1, GTF2H5, GTSE1, HADH, HBQ1, HES6, HEY1, HILPDA, HK2, HMGB1P1, HMGB3, HMGCR, HMGCS1, HMMR, HMX1, HNRNPA0, HNRNPA2B1, HNRNPM, HNRNPR, HOXD9, HPRT1, HSP90AA1, HSPA1B, HSPA1L, HSPA8, HSPD1, HSPE1, IGFBP2, IGSF9, INA, INSIG1, INSM2, IRX5, ISLR2, ISOC1, ITPK1, JPT1, JUP, KCNK1, KIF11, KIF20A, KIF3C, KIF4A, KLHL13, KLRG1, KPNA2, KPNA3, LAMA1, LAMP5, LARS2, LCMT2, LDHA, LDLR, LEO1, LETM1, LFNG, LGALS3BP, LHFPL2, LIMA1, LINC01587, LINGO1, LMNB2, LMO3, LOXL3, LPCAT1, LRP4, LRP8, LRRC8C, LSM4, LSS, LUM (PMID 22378314)
- LYN, LZTS1, MAD2L1, MAP3K13, MARCHF4, MARCKSL1, MCCC2, MCM10, MCM2, MCM3, MCM4, MCM5, MCM6, MCRIP1, MECOM, MEIS1, MEX3D, MFSD2A, MIB1, MIR9-1HG, MKI67, MLLT11, MMAB, MPHOSPH6, MPRIP, MRAP2, MRPL11, MRPL12, MRPL13, MRPL20, MRPL23, MRPL42, MRPS12, MRPS25, MRPS28, MRPS6, MSMO1, MSRB2, MTCH2, MTFMT, MTHFD1, MYB, MYC, MYCBP, MYCN, MYH10, MYLIP, NCALD, NCAM2, NCAPG, NCS1, MT-ND1, MT-ND2, MT-ND3, MT-ND4, MT-ND4L, MT-ND5, MT-ND6, NDUFA11, NDUFA12, NDUFA13, NDUFA3, NDUFA6, NDUFA7, NDUFAB1, NDUFAF1, NDUFB2, NDUFB3, NDUFB6, NDUFB8, NDUFC1, NDUFS5, NDUFV2, NEFH, NEK6, NES, NETO2, NFE2L3, NIPAL1, NIPSNAP1, NLN, NMB, NME1, NME4, NMU, NNAT, NPPA, NPTX2, NREP, NRF1, NRM, NUDT1, NUDT11, NUDT8, NUSAP1, NXN, OAT, PAFAH1B3, PAM16, PCCB, PCDHB3, PCK2, PCLAF, PCNA, PCOLCE2, PDE4B, PDGFRA, PDGFRB, PDK3, PDSS1, PEBP1, PFAS, PFKFB3, PFKFB4, PFKP, PFN2, PGAM1, PGAM4, PGK1, PHB1, PHYHIPL, PIMREG, PIN4, PKIA, PKM, PKMYT1, PLEKHA8P1, PLPP3, PMPCA, PODXL2, POLR2F, POLR3H, POLR3K, PON2, POP1, POTEKP, PPEF1, PPFIA4, PPIAL4A, PPP1R10, PPP1R16B, PPP1R3C, PPP2R1A, PRAME, PRC1, PRDX3, PREP, PRICKLE1, PRICKLE4, PRKCH (PMID 22378314)
- PRMT6, PRORP, PROS1, PRPS1, PRR16, PSMA2, PSMD1, PSRC1, PTMS, PTTG1, QDPR, RAD54L, RAF1, RAMP1, RAN, RANBP1, RASL11B, RBFA, RBM12, RBP1, RCC1, RCOR2, REC8, RET, RFC3, RGS4, RGS5, RIOX1, RMI1, RMI2, RND3, RNF145, RNF207, RNF24, RNFT2, RPL29, RRM2, RTL8C, RTN1, RUNX1T1, S100A4, SAPCD2, SARS2, SCD, SCO1, SDHC, SELENON, SEMA4F, SETD9, SETMAR, SFPQ, SFXN1, SFXN2, SFXN3, SH3BGRL, SHROOM3, SIRT3, SLC1A1, SLC25A1, SLC25A10, SLC25A11, SLC25A13, SLC25A15, SLC25A22, SLC25A23, SLC25A39, SLC25A4, SLC2A1, SLC2A6, SLC36A1, SLIT2, SLIT3, SLX4, SMARCA4, SNAP25, SNRPD1, SNX10, SOD2, SOX4, SPAG5, SPC25, SPG7, SPOCK1, SPRY2, SQLE, SREBF2, SRPX, SRSF2, SRSF3, SRSF7, ST3GAL5, ST8SIA2, STMN1, SUOX, SYNCRIP, SYNJ2BP, TACC3, TAGLN3, TAX1BP3, TBC1D16, TBC1D7, TBCD, TCF3, TCF4, TEAD2, TFAM, TFAP2B, TFRC, THOP1, TICRR, TIMM8A, TK1, TM4SF4, TMEM100, TMEM108, TMEM119, TMEM14A, TMEM14B, TMEM158, TMEM177, TMEM35A, TMEM97, TMEM98, TMSB10, TMSB15A, TMSB15B, TMSB4XP8, TNC, TNFAIP6, TNFRSF21, TNIP1, TNS3, TOMM22, TOMM34, TPI1, TRAP1, TRAPPC1, TSPEAR-AS2, TSPO, TTLL12, TTYH3, TUBA1A, TUBA1B, TUBA1C, TUBA3E, TUBB, TUBB3, TUBB4A, TUBB4B, TUBB7P (PMID 22378314)
- TUBB8, TUBG1, TXN, UBE2C, UBE2D4, UBE2N, UBE2T, UCP2, UHRF1, UNG, UQCR10, UQCR11, UQCRB, UQCRC1, UQCRH, VDAC1, VDAC3, VGF, VSTM2L, WEE1, YARS2, YWHAE, YWHAG, YWHAH, ZCCHC12, ZDHHC12, ZFHX2, ZFHX3, ZMIZ2, ZNF124, ZNF195, ZNF423, ZNF462, ZNF536, ZNF618, ZNF668 (PMID 22378314)
- ACLY, ACTB, ADRM1, ALDH1A2, AMOT, ANAPC7, ARHGAP45, ARHGDIA, ARID3B, ARID5B, ATL2, ATP6V1D, BAMBI, BIRC5, C3orf52, CA2, CAP1P2, CCDC24, CCNB1, CCNYL1, CCT6A, CELF1, CIRBP-AS1, CMTM6, COL5A1, CSE1L, DDX23, DDX46, DUSP5, ECD, EGLN1, EIF5B, ELOVL6, FAM222B, FAM241B, FASTKD5, FEN1, FOXA1, FOXD2, GCLM, GLRX, GMPS, GNG12, GPR137B, GSPT2, GTF2IP1, HOXA11-AS, HOXA13, HOXB2, HOXB5, HOXB8, HOXB-AS3, HOXC13, HOXC9, HOXD1, HOXD11, HSP90AB1, HSPA4, HSPH1, ID1, IDH1, IDI1, IER3, IRF2BPL, KAT2B, KIFC1, KNSTRN, LAMA5, LIN28B, LY6G6D, MAP4K2, MAP7D1, MCRIP2, MIDN, MIR1228, MIR586, MPP2, MRPS17, MYPOP, NUP107, PANX2, PAPSS2, PGAM1P8, PHF5A, PIR, POLR2C, PPIAP29, PPIAP33, PPIAP35, PPIAP43, PPIAP66, PPIAP80, PRDX1, PROCR, PSMC1P9, PSMD11, PSMD7, PSME3, PTGES3P3, PTPN1, RAD23A, RAI2, RASL11A, RBM14, RHOC, S100A10, SELENOW, SIX4, SKIDA1, SLC11A2, SLC35G1, SMAD6, SNORD96A, SNRNP25, SNRNP70, SOX18, SPEN, SPRED1, SPRED2, STIP1, TAF4, TBC1D23, TBK1, TGFBR3, TIGAR, TOMM5, TPM3P5, TPRG1L, TPX2, TRIP13, TRMT112, TRUB1, TUBAP2, TUBBP1, TUBBP2, UBASH3B, UBE2Q1, USB1, WDR59, WNT5A, ZFYVE21, ZNF792 (PMID 29453283)
- ABCC4, ACADL, ACADM, ATM, BBOX1, BCL2, CLDN2, DNA2, DUSP1, GSTM3, IARS2, MCL1, MPC2, PDHA1, PDHB, PPARGC1A, PPM1D, PPP1R13B, QARS1, THBS1, TP53BP2, TP53I3 (PMID 39900124)
- CEP68, INPP5F, POTEM, SLC12A6 (PMID 33770205)
- ANGPTL3, APOC3, MTTP (PMID 32535746)
- CCN1, MT2A, SQSTM1 (PMID 36586010)
- DNAJB1, IDH2 (PMID 20196124)

Tunicamycin results in increased expression of protein:
- AARS1, ARHGEF2, CALR, CRELD2, CTH, DNAJB11, DNAJC10, DNAJC3, EIF4EBP1, EPRS1, GARS1, HERPUD1, HYOU1, IARS1, LONP1, MANF, MTHFD2, NANS, PDIA4, PDIA6, PHGDH, PPIB, PSAT1, SARS1, SDF2L1, SEC24D, SEC63, SRPRB, WARS1, XPOT, YARS1 (PMID 29453283)
- HK2, HMGA2, LDHA, PKM, SLC2A1 (PMID 36473502)
- ATG4B, ATG5, MAP1LC3B (PMID 36640941)
- ATF4, DDIT3 (PMID 14604972)
- BRCA1, BRCA2 (PMID 16434996)
- ATF6 (PMID 30592132)
- BCL2L11 (PMID 36509116)
- CANX (PMID 27588471)
- EDEM1 (PMID 19735704)
- EIF2S1 (PMID 38670420)
- ERN1 (PMID 19139269)
- HSP90B1 (PMID 17416481)
- HSPA5 (PMID 15049342)
- P4HB (PMID 28975502)
- SIRT7 (PMID 24210820)
- SREBF1 (PMID 23106379)
- VLDLR (PMID 29289645)
- XBP1 (PMID 22959463)

Tunicamycin affects the expression of mRNA:
- ABCC3, ATP5F1B, ATP5F1C, BCL2L1, BNIP3L, CASP3, COXFA4L3, CYC1, CYCS, FAS, GSR, GSTA4, GSTM2, GSTO1, ME1, NDRG1, RPS27L, SNAI2, SOD1, UGT1A1, UQCRFS1 (PMID 39900124)
- HMGCS1 (PMID 29453283)

Tunicamycin results in decreased expression of protein:
- COX4I1, MT-ND1 (PMID 36473502)
- FTH1, GPX4 (PMID 38670420)
- ABCB1 (PMID 34915026)
- ERGIC3 (PMID 27588471)
- MCL1 (PMID 17553788)
- MPC1 (PMID 38992767)
- SQSTM1 (PMID 25979647)

Tunicamycin results in increased activity of protein:
- BAK1, BAX (PMID 17553788)
- CASP2, CASP9 (PMID 16388830)
- CASP7, DDIT3 (PMID 19139269)
- CASP12 (PMID 24224909)
- CASP3 (PMID 12871656)
- HNRNPA1 (PMID 23106379)

Tunicamycin results in increased phosphorylation of protein:
- AKT1, AKT2, AKT3 (PMID 36640941)
- ATF4, EIF2A (PMID 22959463)
- EIF2AK3 (PMID 23741617)
- EIF2S1 (PMID 16357177)
- ERN1 (PMID 35840659)

Tunicamycin results in increased expression of protein modified form:
- EIF2AK3, EIF2S1, ERN1 (PMID 24224909)
- ATF6 (PMID 32407927)
- MAP1LC3B (PMID 20962572)

Tunicamycin results in increased cleavage of protein:
- ATF6, CASP4 (PMID 26551149)
- CASP3, CASP9 (PMID 17553788)

Tunicamycin results in decreased phosphorylation of protein:
- MAPK1, MAPK3 (PMID 36509116)
- AKT1 (PMID 22378314)

Tunicamycin results in decreased N-linked glycosylation of protein:
- IGFBP3 (PMID 15277511)
- IL12A (PMID 10779781)

Tunicamycin results in increased degradation of protein:
- ALPL (PMID 10567916)

Tunicamycin results in decreased secretion of protein:
- APOB (PMID 32535746)

Tunicamycin results in increased secretion of protein modified form:
- APP (PMID 22115781)

Tunicamycin results in decreased cleavage of protein:
- ATF6 (PMID 22959463)

Tunicamycin results in decreased sulfation of protein:
- ERN1 (PMID 35840659)

Tunicamycin affects the localization of protein:
- HNRNPA1 (PMID 23106379)

Tunicamycin results in increased prenylation of protein:
- MAP1LC3B (PMID 20593179)

Tunicamycin results in increased secretion of protein:
- VEGFA (PMID 12147617)

Tunicamycin results in increased expression of mRNA alternative form:
- XBP1 (PMID 32407927)

Tunicamycin results in increased expression of protein alternative form:
- XBP1 (PMID 23741617)

Tunicamycin results in increased splicing of mRNA:
- XBP1 (PMID 19135031)

Interactions in context:
- 1-(4-chlorophenyl)-3-(3-(4-chlorophenyl)-5,5-dimethyl-1-(3-(5-nitrofuran-2-yl)allyldienehydrazinocarbonylmethyl)-2-oxoimidazolidin-4-yl)-1-hydroxyurea inhibits the reaction [Tunicamycin results in decreased expression of ABCB1 protein] (PMID 34915026)
- Curcumin inhibits the reaction [Tunicamycin results in increased phosphorylation of AKT1 protein] (PMID 36640941)
- MT2A protein inhibits the reaction [Tunicamycin results in decreased phosphorylation of AKT1 protein] (PMID 24680926)
- Curcumin inhibits the reaction [Tunicamycin results in increased phosphorylation of AKT2 protein] (PMID 36640941)
- Curcumin inhibits the reaction [Tunicamycin results in increased phosphorylation of AKT3 protein] (PMID 36640941)
- Tosylphenylalanyl Chloromethyl Ketone inhibits the reaction [Tunicamycin inhibits the reaction [Tretinoin results in increased activity of ALPL protein]] (PMID 10567916)
- Tretinoin inhibits the reaction [Tunicamycin results in increased degradation of ALPL protein] (PMID 10567916)
- Tunicamycin inhibits the reaction [Tretinoin results in increased activity of ALPL protein] (PMID 10567916)
- [ursodoxicoltaurine co-treated with Tunicamycin] results in increased expression of APOB mRNA (PMID 32535746)
- ursodoxicoltaurine inhibits the reaction [Tunicamycin results in decreased secretion of APOB protein] (PMID 32535746)
- ATF4 protein affects the reaction [[Tunicamycin co-treated with APP protein modified form] results in increased expression of PSEN1 mRNA] (PMID 22115781)
- N-(N-(3,5-difluorophenacetyl)alanyl)phenylglycine tert-butyl ester inhibits the reaction [Tunicamycin results in increased secretion of APP protein modified form] (PMID 22115781)
- Quercetin inhibits the reaction [Tunicamycin results in increased secretion of APP protein modified form] (PMID 22115781)
- [Tunicamycin co-treated with APP protein modified form] results in increased expression of PSEN1 mRNA (PMID 22115781)
- Luteolin inhibits the reaction [Tunicamycin results in increased expression of ASNS mRNA] (PMID 32407927)
- 2-(4-chlorophenoxy)-N-(4-(2-(4-chlorophenoxy)acetamido)cyclohexyl)acetamide inhibits the reaction [Tunicamycin results in increased expression of ATF4 protein] (PMID 23741617)
- ATF4 protein affects the reaction [Tunicamycin results in increased expression of PHGDH protein] (PMID 39427783)
- Curcumin inhibits the reaction [Tunicamycin results in increased expression of ATF4 protein] (PMID 36640941)
- leonurine inhibits the reaction [Tunicamycin results in increased expression of ATF4 protein] (PMID 38670420)
- Quercetin inhibits the reaction [Tunicamycin results in increased expression of ATF4 protein] (PMID 22115781)
- rosamultin inhibits the reaction [Tunicamycin results in increased expression of ATF4 protein] (PMID 34533242)
- Luteolin inhibits the reaction [Tunicamycin results in increased expression of ATF6 protein modified form] (PMID 32407927)
- Curcumin inhibits the reaction [Tunicamycin results in increased expression of ATG4B protein] (PMID 36640941)
- Curcumin inhibits the reaction [Tunicamycin results in increased expression of ATG5 protein] (PMID 36640941)
- Arsenic Trioxide inhibits the reaction [Tunicamycin results in increased expression of BCL2L11 protein] (PMID 36509116)
- ERGIC3 protein inhibits the reaction [Tunicamycin results in increased expression of CANX protein] (PMID 27588471)
- ursodoxicoltaurine inhibits the reaction [Tunicamycin results in increased expression of CANX protein] (PMID 27588471)
- Resveratrol inhibits the reaction [Tunicamycin results in increased activity of CASP12 protein] (PMID 24224909)
- Diclofenac inhibits the reaction [Tunicamycin results in increased activity of CASP2 protein] (PMID 16388830)
- Arsenic Trioxide inhibits the reaction [Tunicamycin results in increased cleavage of CASP3 protein] (PMID 36509116)
- Bortezomib promotes the reaction [Tunicamycin results in increased activity of CASP3 protein] (PMID 16357177)
